SynGO synapse annotation of Gabra3
GO-CAM causal activity model. Organism: Mus musculus.
Rationale: Fig.2: "The α3 subunit selective agonist TP003 increases the decay time constant of Imp-mediated uIPSCs". Experimental description: "Accordingly, immunocytochemical experiments established that the α2 and α3, but not the α1 subunits of the GABA(A) receptors, were present at Imp cell synapses of the mouse amygdala."

Annotated activities:
1. transmitter-gated monoatomic ion channel activity involved in regulation of postsynaptic membrane potential, enabled by Gabra3 [patch-clamp recording, pharmacological assay: PMID 22666188]
   occurs in: GABA-ergic synapse (part of amygdala) [PMID 22666188]

Gene products: Gabra3